Spag5 (MGI:MGI:1927470)
GO-CAM causal activity model. Organism: Mus musculus.

Annotated activities:
- Spag5 has microtubule binding [sequence orthology: PMID 11724960]
- Spag5 acts causally upstream of or within establishment of spindle orientation (occurs in cerebral cortex; occurs in neuroblast (sensu Vertebrata)) [mutant phenotype: PMID 22031545]
- Spag5 has protein binding; input Ush2a [sequence orthology: GO_REF:0000008]
Other statements:
- Spag5 (located in ciliary basal body (part of retinal rod cell)) [direct assay: PMID 23351521]
- Spag5 (located in ciliary rootlet (part of retinal rod cell)) [direct assay: PMID 23351521]
- Spag5 (located in kinetochore) [sequence orthology: PMID 11724960]
- Spag5 (located in mitotic spindle) [direct assay: PMID 12893248]
- Spag5 (located in spindle) [sequence orthology: PMID 11724960]